Curated chemical-gene interactions, Comparative Toxicogenomics Database
Organism: Rattus norvegicus

Interactions in context:
- the compound analog inhibits the reaction [AGT protein results in decreased expression of ACTA2 protein] (PMID 25727310)
- the compound analog inhibits the reaction [AGT protein results in increased expression of SPP1 protein] (PMID 25727310)
- the compound promotes the reaction [UGT1A1 protein results in increased glucuronidation of Bilirubin] (PMID 17599282)

Effects on cell and tissue processes:
- the compound affects the reaction [Arsenic Trioxide results in increased cell death], in Myocytes, Cardiac, Cell Line (PMID 27608960)
- the compound analog inhibits the reaction [AGT protein results in increased cell population proliferation], in Aorta, Thoracic, Muscle, Smooth, Vascular, Cells, Cultured (PMID 25727310)
- [the compound co-treated with Arsenic Trioxide] affects reactive oxygen species biosynthetic process, in Myocytes, Cardiac, Cell Line (PMID 27608960)
- the compound analog inhibits the reaction [AGT protein results in increased reactive oxygen species metabolic process], in Aorta, Thoracic, Muscle, Smooth, Vascular, Cells, Cultured (PMID 25727310)

Compound: imperatorin (MeSH C031534)
